MNXR164691: reaction in the MetaNetX namespace

Reaction: S-adenosyl-L-homocysteine (MNXM1102167) + H(+) (MNXM1) + protostreptovaricin II (MNXM819252) = S-adenosyl-L-methionine (MNXM1363767) + protostreptovaricin I (MNXM819251)
Mass and charge balanced.
Compounds:
- S-adenosyl-L-homocysteine (MNXM1102167; chebi:57856), C14H20N6O5S, charge 0, SMILES NC1=NC=NC2=C1N=CN2[C@@H]1O[C@H](CSCC[C@H]([NH3+])C(=O)[O-])[C@@H](O)[C@H]1O
- H(+) (MNXM1; mnx:PROTON), H, charge 1, SMILES [H+]
- protostreptovaricin II (MNXM819252; metacycM:CPD-21860), C37H49NO9, charge 0, SMILES COC1=C2C(=O)/C(C)=C/[C@@H](C)[C@@H](O)[C@@H](C)[C@@H](O)[C@H](C)[C@H](O)[C@H](C)[C@@H](O)[C@H](C)/C=C\C=C(/C)C(=O)NC3=C(C)C(=O)C2=C(C=C1C)C3=O
- S-adenosyl-L-methionine (MNXM1363767; chebi:59789), C15H23N6O5S, charge 1, SMILES C[S+](CC[C@H]([NH3+])C(=O)[O-])C[C@H]1O[C@@H](N2C=NC3=C2N=CN=C3N)[C@H](O)[C@@H]1O
- protostreptovaricin I (MNXM819251; metacycM:CPD-21859), C36H47NO9, charge 0, SMILES CC1=CC2=C3C(=O)C(C)=C(NC(=O)/C(C)=C/C=C\[C@@H](C)[C@H](O)[C@@H](C)[C@@H](O)[C@@H](C)[C@H](O)[C@H](C)[C@H](O)[C@H](C)/C=C(\C)C(=O)C3=C1O)C2=O
EC numbers: 2.1.1

The same reaction in each source database:
- MetaCyc RXN-20262: S-adenosyl-L-methionine + protostreptovaricin I => S-adenosyl-L-homocysteine + protostreptovaricin II + H+
